TGFB signaling pathway
The Role of PPARs in Lung Fibrosis. Heather F. Lakatos, et al. PPAR Res. 2007;2007:71323. PMC1940051, F2

The TGF-β signaling pathway. Binding of TGF-β to TGF-β receptor II recruits TGF-β receptor I (TGF-βR-I). The kinase domain of TGF-βR-I phosphorylates Smad2 and 3, which form a heteromeric complex with Smad4 that translocates into the nucleus where it activates transcription of target genes. Numbers indicate points in the pathway where PPARγ ligands have been demonstrated to interfere with TGF-β signaling. (1) GW7845, a PPARγ ligand, inhibited Smad3 phosphorylation in human hepatic stellate cells []. (2) 15d-PGJ2 inhibited nuclear translocation of Smad2/3 in rat kidney fibroblasts []. (3) In human renal mesangial cells, 15d-PGJ2 induced hepatocyte growth factor (HGF), which upregulates the Smad corepressor TG-interacting factor (TGIF) []. (4) In mouse L929 fibroblasts, 15d-PGJ2 or retinoic acid upregulated the phosphatase and tensin homologue deleted on chromosome 10 (PTEN), leading to repression of TGF-β1 transcription [].

Possible Homo sapiens genes, matched automatically to the figure's text: TGFBR1, SMAD2, SMAD3, SMAD4, HGF
